MNXR148440: 2-aminomuconate aminohydrolase

Reaction: (Z)-5-oxohex-2-enedioate (MNXM1371230) + H(+) (MNXM1) + NH4(+) (MNXM729302) = (2E,4Z)-2-aminomuconic acid (MNXM726804) + H2O (WATER)
Mass and charge balanced.
Compounds:
- (Z)-5-oxohex-2-enedioate (MNXM1371230; chebi:16967), C6H4O5, charge -2, SMILES O=C([O-])/C=C\CC(=O)C(=O)[O-]
- H(+) (MNXM1; mnx:PROTON), H, charge 1, SMILES [H+]
- NH4(+) (MNXM729302; chebi:28938), H4N, charge 1, SMILES [H][N+]([H])([H])[H]
- (2E,4Z)-2-aminomuconic acid (MNXM726804; chebi:189698), C6H7NO4, charge 0, SMILES N/C(=C/C=C\C(=O)O)C(=O)O
- H2O (WATER; mnx:WATER), H2O, charge 0, SMILES [H]O[H]
EC numbers: 3.5.99.5 (2-aminomuconate deaminase)

The same reaction in each source database:
- KEGG R03887 (2-aminomuconate aminohydrolase): 2-Aminomuconate + H2O <=> gamma-Oxalocrotonate + Ammonia
